RHEA:42428: clavaminate = (3R,5R)-clavulanate-9-aldehyde

Left side:
- clavaminate [clavaminic acid zwitterion]: CHEBI:57300; formula C8H10N2O4, charge 0; SMILES [NH3+]C/C=C1\O[C@H]2CC(=O)N2[C@@H]1C(=O)[O-]
Right side:
- (3R,5R)-clavulanate-9-aldehyde [clavaldehyde(1−)]: CHEBI:78625; formula C8H6NO5, charge -1; SMILES O=C/C=C1\O[C@@H]2CC(=O)N2[C@H]1C(=O)[O-]
Reaction SMILES (left to right): [H][C@]12CC(=O)N1[C@H](C(=O)[O-])/C(=C/C[NH3+])O2>>O=C/C=C1\O[C@@H]2CC(=O)N2[C@H]1C(=O)[O-]
Status: preliminary, not balanced.
Cross-references: MetaCyc RXN-8892; KEGG R05470
Comment: Hypothetical reaction (oxidative deamination + double epimerisation)

Literature: PMID:14693539, PMID:16251194
